thromboxane-A synthase
EC 5.3.99.5
Class: Isomerases > Intramolecular oxidoreductases > Other intramolecular oxidoreductases
Systematic name: (5Z,13E)-(15S)-9alpha,11alpha-epidioxy-15-hydroxyprosta-5,13-dienoate isomerase
Also called: thromboxane synthase; (5Z,13E)-(15S)-9alpha,11alpha-epidioxy-15-hydroxyprosta-5,13-dienoate thromboxane-A2-isomerase

Reaction
(5Z,13E)-(15S)-9alpha,11alpha-epidioxy-15-hydroxyprosta-5,13-dienoate = (5Z,13E)-(15S)-9alpha,11alpha-epoxy-15-hydroxythromboxa-5,13-dienoate

Reactions in KEGG
Prostaglandin H2 <=> Thromboxane A2 (R02268)

Substrates
(5Z,13E)-(15S)-9alpha,11alpha-epidioxy-15-hydroxyprosta-5,13-dienoate

Products
(5Z,13E)-(15S)-9alpha,11alpha-epoxy-15-hydroxythromboxa-5,13-dienoate

Pathways
Arachidonic acid metabolism (map00590)
Metabolic pathways (map01100)

Comment
A cytochrome P-450 heme-thiolate enzyme. Converts prostaglandin H2 into thromboxane A2.

Orthologs
thromboxane-A synthase (TBXAS1, CYP5A, K01832): human TBXAS1

History
EC 5.3.99.5 created 1984, modified 1990

References
Shen RF and Tai HH. Immunoaffinity purification and characterization of thromboxane synthase from porcine lung. J Biol Chem 261:11592-9 (1986) PMID:3745158
Ullrich V and Haurand M. Thromboxane synthase as a cytochrome P450 enzyme. Adv Prostaglandin Thromboxane Leukot Res 11:105-10 (1983) PMID:6221511
